EC 3.6.1.28: thiamine-triphosphatase (BRENDA) (part 2 of 2)
Reaction: thiamine triphosphate + H2O = thiamine diphosphate + phosphate

Localisation:
- axolemma (of dendrites); Rattus norvegicus [Ogawa 1982]
- cytoplasm (of neuronal perkarya); Rattus norvegicus [Czerniecki 2004]
- cytosol; Mus musculus [Song 2008]
- endocytic vesicle (of capillary endothelium); Rattus norvegicus [Ogawa 1982]
- Golgi apparatus; Rattus norvegicus [Ogawa 1982]
- membrane; Rattus norvegicus, Gallus gallus [Iwata 1974b, Barchi 1976b, Kolas 2015]
- membrane (associated); Rattus norvegicus, Escherichia coli, Electrophorus electricus [Barchi 1972a, Barchi 1972b, Iwata 1974a, Matsuda 1991, Barchi 1976a, Nishimune 1987, Bettendorff 1991a]
- microsome; Rattus norvegicus [Iwata 1974b, Iwata 1975, Iwata 1974c]
- plasma membrane (of capillary endothelium); Rattus norvegicus [Ogawa 1982]
- soluble; Rattus norvegicus, Escherichia coli, Bos taurus, Homo sapiens [Hashitani 1972, Barchi 1972b, Iwata 1974b, Iwata 1975, Iwata 1974c, Nishimune 1987, Makarchikov 1992, Lakaye 2004a, Lakaye 2002]

Source tissue:
- AT6.1 cell (metastatic prostate cancer cells); Rattus norvegicus [Kovacevic 2008]
- bladder; Homo sapiens [Lakaye 2002]
- brain; Rattus norvegicus, Bos taurus, Gallus gallus, Sus scrofa, quail [Barchi 1972a, Hashitani 1972, Barchi 1972b, Iwata 1974a, Iwata 1974b, Iwata 1975, Barchi 1976a, Barchi 1976b, Iwata 1974c, Barchi 1974, Penttinen 1981, Ogawa 1982, Makarchikov 1992, Makarchikov 2003, Lakaye 2002, Szyniarowski Piot 2005]
- brain (309 nmol per min per mg of wet weight); Bos taurus [Makarchikov 2003]
- brain (cerebral cortex); Homo sapiens [Bettendorff 1996]
- brain (highest activity in hippocampal pyramidal neurons, as well as cerbellar granule cells and Purkinje cells. Some interneurons are also labeled and many thiamine triphosphatase mRNA-positive and immunoreactive cells are distributed thoughout cerebral cortical gray matter and the thalamus. No significant activity in white matter); Rattus norvegicus [Czerniecki 2004]
- brain (low activity); Homo sapiens [Lakaye 2002]
- cerebellum; Homo sapiens, Mus musculus [Makarchikov 2003, Lakaye 2004b]
- cerebral cortex; Mus musculus [Lakaye 2004b]
- DLD-1 cell (non-metastatic human colorectal adenocarcinoma cells); Homo sapiens [Kovacevic 2008]
- duodenum (33 nmol per min per mg of wet weight); Bos taurus [Makarchikov 2003]
- electric organ; Electrophorus electricus [Bettendorff 1991a, Bettendorff 1991b]
- embryo; Rattus norvegicus [Makarchikov 2003]
- heart; Rattus norvegicus, quail, Mus musculus [Barchi 1972a, Hashitani 1972, Makarchikov 2003, Lakaye 2004b]
- heart (217 nmol per min per mg of wet weight); Bos taurus [Makarchikov 2003]
- intestine; Rattus norvegicus, Mus musculus [Barchi 1972a, Hashitani 1972, Lakaye 2004b]
- kidney; Rattus norvegicus, Sus scrofa, quail, Homo sapiens, Mus musculus [Barchi 1972a, Hashitani 1972, Ogawa 1982, Makarchikov 2003, Lakaye 2002, Lakaye 2004b]
- kidney (377 nmol per min per mg of wet weight); Bos taurus [Makarchikov 2003]
- liver; Rattus norvegicus, quail, Mus musculus, Gallus gallus [Barchi 1972a, Hashitani 1972, Iwata 1974c, Penttinen 1981, Ogawa 1982, Makarchikov 2003, Lakaye 2004b, Kolas 2015]
- liver (354 nmol per min per mg of wet weight); Bos taurus [Makarchikov 2003]
- lung; Homo sapiens, Mus musculus [Lakaye 2002, Lakaye 2004b]
- lung (333 nmol per min per mg of wet weight); Bos taurus [Makarchikov 2003]
- lymph node; Mus musculus [Lakaye 2004b]
- lymph node (220 nmol per min per mg of wet weight); Bos taurus [Makarchikov 2003]
- muscle; Mus musculus [Lakaye 2004b]
- muscle (pectoralis); Gallus gallus, quail [Makarchikov 2003]
- muscle (quadriceps); Rattus norvegicus [Makarchikov 2003]
- muscle (trapezius, 169 nmol per min per mg of wet weight); Bos taurus [Makarchikov 2003]
- NCI-H1299 cell (metastatic lung cancer cells); Homo sapiens [Kovacevic 2008]
- pancreas; Mus musculus [Lakaye 2004b]
- prostate (high activity); Homo sapiens [Lakaye 2002]
- skeletal muscle; Rattus norvegicus, Sus scrofa [Barchi 1972a, Matsuda 1991, Makarchikov 2003]
- spleen; Rattus norvegicus, Mus musculus [Barchi 1972a, Lakaye 2004b]
- spleen (275 nmol per min per mg of wet weight); Bos taurus [Makarchikov 2003]
- stomach; Mus musculus [Lakaye 2004b]
- testis; Rattus norvegicus, Mus musculus [Lakaye 2004b]
- testis (high activity); Homo sapiens [Lakaye 2002]
- thymus; Mus musculus [Lakaye 2004b]
- thyroid gland; Homo sapiens [Lakaye 2002]
- uterus; Mus musculus [Lakaye 2004b]
- uterus (high activity); Homo sapiens [Lakaye 2002]

Variants:
- overexpression of N-myc downstream regulated gene-1, Ndrg-1, leads to upregulation of Thtpa in cancer cells, overview; Homo sapiens, Rattus norvegicus [Kovacevic 2008]
- D147A (about 30% of wild-type catalytic efficiency); Mus musculus [Delvaux 2013]
- D37A (about 0.5% of wild-type catalytic efficiency); Mus musculus [Delvaux 2013]
- E63Q (reduced activity); Homo sapiens [Szyniarowski Piot 2005]
- E78K (reduced activity); Homo sapiens [Szyniarowski Piot 2005]
- E81A (about 30% of wild-type catalytic efficiency); Mus musculus [Delvaux 2013]
- E85K (reduced activity); Homo sapiens [Szyniarowski Piot 2005]
- K11A (about 15% of wild-type catalytic efficiency); Mus musculus [Delvaux 2013]
- K193A (about 60% of wild-type catalytic efficiency); Mus musculus [Delvaux 2013]
- K65A (more than 1000fold decrease in kcat value); Mus musculus [Delvaux 2013]
- K85E (decreased solubility, reduced catalytic activity); Sus scrofa [Szyniarowski Piot 2005]
- W53A (2.5fold increase in catalytic efficiency); Mus musculus [Delvaux 2013]
- Y39A (about 30% of wild-type catalytic efficiency); Mus musculus [Delvaux 2013]
- Y79A (about 5% of wild-type catalytic efficiency); Mus musculus [Delvaux 2013]

Subunits:
- x * 25000, enzyme solution structure determination by NMR spectroscopy, binding of Mg2+ induces only a minor local conformational change, whereas ThTP binding causes a more global conformational change, structural model for the mThTPase-ThTP-Mg2+ ternary complex, free mThTPase has an open cleft fold, the enzyme in the ternary complex adopts a tunnel fold, PDB ID 2JMU, overview; Mus musculus [Song 2008]
- monomer (1 * 23892, mass spectrometry); Homo sapiens, Bos taurus [Lakaye 2002]
- monomer (1 * 27000, SDS-PAGE); Homo sapiens, Bos taurus [Lakaye 2002]
- monomer (1 * 33900, SDS-PAGE); Bos taurus [Makarchikov 1992]

Molecular weight:
- molecular weight of enzyme from brain and pectoralis muscle is above 80000 Da; Gallus gallus [Makarchikov 2003]
- the molecular weight of the brain enzyme is above 80000 Da; quail [Makarchikov 2003]
- 23892 Da (1 * 23892, mass spectrometry); Homo sapiens, Bos taurus [Lakaye 2002]
- 25000 Da (SDS-PAGE); Sus scrofa, Homo sapiens [Szyniarowski Piot 2005]
- 25000 Da (gel filtration); Homo sapiens, Bos taurus [Lakaye 2002]
- 25000 Da (x * 25000, enzyme solution structure determination by NMR spectroscopy, binding of Mg2+ induces only a minor local conformational change, whereas ThTP binding causes a more global conformational change, structural model for the mThTPase-ThTP-Mg2+ ternary complex, free mThTPase has an open cleft fold, the enzyme in the ternary complex adopts a tunnel fold, PDB ID 2JMU, overview); Mus musculus [Song 2008]
- 25550 Da (gel filtration); Homo sapiens [Makarchikov 2003]
- 26300 Da (brain enzyme, gel filtration); Bos taurus [Makarchikov 2003]
- 27000 Da (1 * 27000, SDS-PAGE); Homo sapiens, Bos taurus [Lakaye 2002]
- 27200 Da (lung enzyme, gel filtration); Bos taurus [Makarchikov 2003]
- 27600 Da (trapezius muscle enzyme, gel filtration); Bos taurus [Makarchikov 2003]
- 28300 Da (kidney enzyme, gel filtration); Bos taurus [Makarchikov 2003]
- 28400 Da (liver enzyme, gel filtratuon); Bos taurus [Makarchikov 2003]
- 29000 Da (spleen enzyme, gel filtration); Bos taurus [Makarchikov 2003]
- 29100 Da (gel filtration); Bos taurus [Makarchikov 1998]
- 29100 Da (heart enzyme, gel filtration); Bos taurus [Makarchikov 2003]
- 29700 Da (liver enzyme, gel filtratuon); Rattus norvegicus [Makarchikov 2003]
- 30000 Da (enzyme from liver and brain, gel filtration); Rattus norvegicus [Barchi 1972a]
- 31000 Da (enzyme from embryo, gel filtration); Rattus norvegicus [Makarchikov 2003]
- 31700 Da (duodenum enzyme, gel filtration); Bos taurus [Makarchikov 2003]
- 32000 Da (muscle enzyme, gel filtration); Rattus norvegicus [Makarchikov 2003]
- 32200 Da (brain enzyme, gel filtration); Rattus norvegicus [Makarchikov 2003]
- 33350 Da (gel filtration); Bos taurus [Makarchikov 1992]
- 33900 Da (1 * 33900, SDS-PAGE); Bos taurus [Makarchikov 1992]
- 33900 Da (gel filtration); Sus scrofa [Makarchikov 2003]
- 34000 Da (kidney enzyme, gel filtration); Rattus norvegicus [Makarchikov 2003]

pH optimum:
- 6.5 (and a second optimum at pH 7.8, microsomal enzyme); Rattus norvegicus [Iwata 1974b]
- 6.5 (membrane-associated enzyme); Rattus norvegicus [Barchi 1972a]
- 6.5 (membrane-bound enzyme); Escherichia coli [Nishimune 1987]
- 6.5-7 (membrane-associated enzyme); Rattus norvegicus [Barchi 1974]
- 6.8 (wild type enzyme); Sus scrofa [Szyniarowski Piot 2005]
- 7 (in absence of activating anion, membrane-associated enzyme); Rattus norvegicus [Matsuda 1991]
- 7 (soluble enzyme); Escherichia coli [Nishimune 1987]
- 7.5 (in presence of activating anion, membrane-associated enzyme); Rattus norvegicus [Matsuda 1991]
- 7.8 (and a second optimum at pH 6.5, microsomal enzyme); Rattus norvegicus [Iwata 1974b]
- 8.3 (assay at); Mus musculus [Song 2008]
- 8.5; Homo sapiens [Lakaye 2004a]
- 8.5 (wild type enzyme); Homo sapiens [Szyniarowski Piot 2005]
- 8.5-9 (soluble enzyme); Rattus norvegicus [Iwata 1974b]
- 8.7; Bos taurus [Makarchikov 1992]
- 8.9; Bos taurus [Makarchikov 1998]
- 9 (GST-tagged thiamine triphosphatase); Sus scrofa [Szyniarowski Piot 2005]
- 9-9.5 (soluble enzyme); Rattus norvegicus [Barchi 1974]
- 9.4 (GST-fused E63Q mutant enzyme); Homo sapiens [Szyniarowski Piot 2005]
- 9.4 (K85E-mutated thiamine triphosphatase fused to GST); Sus scrofa [Szyniarowski Piot 2005]
- 9.5; Homo sapiens [Bettendorff 1996]
- 9.5 (soluble enzyme); Rattus norvegicus [Barchi 1972a]

pH range:
- 5-8 (about 55% of maximal activity at pH 5.0 and pH 8.0, membrane-associated enzyme); Rattus norvegicus [Barchi 1972a]
- 7-9.5 (pH 7.0: about 60% of maximal activity, pH 9.5: about 75% of maximal activity); Homo sapiens [Lakaye 2004a]
- 7.5-9.5 (pH 7.5: about 30% of maximal activity, pH 9.5: about 50% of maximal activity); Bos taurus [Makarchikov 1992]
- 8-10 (pH 8.0: about 60% of maximal activity, pH 10.0: about 75% of maximal activity); Rattus norvegicus [Barchi 1972a]

Temperature optimum:
- 37 °C (assay at); Mus musculus [Song 2008]
- 37 °C (membrane-bound enzyme); Escherichia coli [Nishimune 1987]
- 44 °C (soluble enzyme); Escherichia coli [Nishimune 1987]
- 50 °C (soluble enzyme); Rattus norvegicus [Barchi 1974]

Thermal stability:
- 35 °C (at pH 5.0: 50% loss of activity after 83 min, at pH 7.6: about 50% loss of activity after 10 min); Electrophorus electricus [Bettendorff 1991a]
- 5 °C (GST-tagged wild type enzyme activity was nearly zero at pH 5.0); Homo sapiens [Szyniarowski Piot 2005]
- 50 °C (50% inactivation after 2-4 min); Rattus norvegicus [Barchi 1972a]
- 50 °C (rapid inactivation of membrane-associated enzyme); Rattus norvegicus [Barchi 1974]
- 55-60 °C (30 min, stable); Homo sapiens [Lakaye 2004a]
- 68 °C (30 min, 50% loss of activity); Homo sapiens [Lakaye 2004a]

Stability:
- not inactivated by freezing and thawing; Bos taurus [Makarchikov 1992]
- the precipitate treatment with 1% (v/v) sodium deoxycholate causes about 53% solubilization of the enzyme activity; Gallus gallus [Kolas 2015]

Storage:
- -20°C, 0.05 M Tris-HCl buffer, stable for several months; Bos taurus [Makarchikov 1992]
- 0°C, stable for many hours; Electrophorus electricus [Bettendorff 1991a]
- 4°C, stable for about 2 weeks; Bos taurus [Makarchikov 1992]

Crystal structure:
- complex with tripolyphosphate, to 2.3 A resolution and docking solution of substrate thiamine triphosphate. The thiazole ring of the thiamine forms a stacking interaction with Trp53, and the aminopyrimidine ring lies in a pocket defined by His76, Pro191 and Ile195. The triphosphate moiety occupies a similar position as in the enzyme-tripolyphosphate complex, with interactions involving the side chains of Lys11, Arg55, Arg57, Lys65, Arg125 and Lys193; Homo sapiens [Delvaux 2013]
- hanging drop vapor diffusion method, using 27% (w/v) PEG 3350, 0.1 M Tris (pH 9.0), 0.2 M MgCl2; Mus musculus [Martinez 2015]

Cloning:
- expressed in Escherichia coli strain BL21; Sus scrofa, Homo sapiens [Szyniarowski Piot 2005]
- expression analysis; Homo sapiens, Rattus norvegicus [Kovacevic 2008]
- expression in Escherichia coli, the recombinant enzyme is completely functional; Homo sapiens [Lakaye 2004a]
- overexpression in Escherichia coli as a glutathione S-transferase fusion protein; Homo sapiens [Lakaye 2002]

Purification:
- MagneGST Protein Purification System, only mutated enzymes expressed as GST fusion proteins; Sus scrofa, Homo sapiens [Szyniarowski Piot 2005]
- partial; Rattus norvegicus [Barchi 1972a]
- Toyopeal HW-55 column chromatography; Gallus gallus [Kolas 2015]

Names used:
- 25 kDa thiamine triphosphatase; Rattus norvegicus, Mus musculus [Lakaye 2004b]
- 25-kDa thiamine triphosphatase; Sus scrofa, Homo sapiens [Szyniarowski Piot 2005]
- thiamine triphosphatase; Homo sapiens, Rattus norvegicus, Mus musculus, Gallus gallus [Kovacevic 2008, Martinez 2015, Kolas 2015]
- Thtpa; Homo sapiens, Rattus norvegicus [Kovacevic 2008, Delvaux 2013]
- ThTPase; Homo sapiens, Bos taurus, Rattus norvegicus, Sus scrofa, Mus musculus, Gallus gallus [Lakaye 2002, Czerniecki 2004, Szyniarowski Piot 2005, Lakaye 2004b, Song 2008, Martinez 2015, Kolas 2015]

KM (mM):
- 1.7 2.2 thiamine triphosphate apparent value, in the presence of 5 mM Mg2+, pH and temperature not specified in the publication; Gallus gallus [Kolas 2015]

pH Optimum:
- 5.5 6; Gallus gallus [Kolas 2015]

References:
[Barchi 1972a] Barchi, R.L.; Braun, P.E. A membrane-associated thiamine triphosphatase from rat brain. Properties of the enzyme (1972), J. Biol. Chem., 247, 7668-7673.
[Hashitani 1972] Hashitani, Y.; Cooper, J.R. The partial purification of thiamine triphosphatase from rat brain (1972), J. Biol. Chem., 247, 2117-2119.
[Barchi 1972b] Barchi, R.L.; Braun, P.E. Thiamine triphosphatase in the nervous system (1972), Biochim. Biophys. Acta, 255, 402-405.
[Iwata 1974a] Iwata, H.; Baba, A.; Matsuda, T.; Terashita, Z.; Ishii, K. Role of thiamine metabolism in the central nervous system. II. Effects of various agents on thiamine triphosphatase activity in rat brain (1974), Jpn. J. Pharmacol., 24, 825-829.
[Iwata 1974b] Iwata, H.; Baba, A.; Matsuda, T. Role of thiamine metabolism in the central nervous system. I. Basic properties of thiamine triphosphatase in rat brain (1974), Jpn. J. Pharmacol., 24, 817-823.
[Iwata 1975] Iwata, H.; Baba, A.; Matsuda, T.; Terashita, Z. Properties of thiamine di- and triphosphatases in rat brain microsomes: effects of chlorpromazine (1975), J. Neurochem., 24, 1209-1213.
[Matsuda 1991] Matsuda, T.; Tonomura, H.; Baba, A.; Iwata, H. Membrane-associated thiamine triphosphatase in rat skeletal muscle (1991), Int. J. Biochem., 23, 1111-1114.
[Barchi 1976a] Barchi, R.L.; Viale, R.O. Membrane-associated thiamin triphosphatase. II. Activation by divalent cations (1976), J. Biol. Chem., 251, 193-197.
[Barchi 1976b] Barchi, R.L. Membrane thiamine triphosphatase from rat brain: inhibition by ATP and ADP (1976), J. Neurochem., 26, 715-720.
[Iwata 1974c] Iwata, H.; Baba, A.; Matsuda, T.; Terashita, Z. Some properties of the enzyme system degrading phosphorylated thiamines in the brain and the effect of chlorpromazine (1974), Thiamine (Proc. Pap. U. S. -Jpn. Semin, 2. Meeting), 2. Meeting, 213-221.
[Barchi 1974] Barchi, R.L. Thiamine triphosphatases in brain (1974), Thiamine (Proc. Pap. U. S. -Jpn. Semin, 2. Meeting), , 195-212.
[Penttinen 1981] Penttinen, H.K.; Uotila, L. The relation of the soluble thiamine triphosphatase activity of various rat tissues to nonspecific phosphatases (1981), Med. Biol., 59, 177-184.
[Ogawa 1982] Ogawa, K.; Sakai, M. Recent findings on ultracytochemistry of thiamin phosphatases (1982), Ann. N. Y. Acad. Sci., 378, 188-214.
[Nishimune 1987] Nishimune, T.; Hayashi, R. Hydrolysis and synthesis of thiamin triphosphate in bacteria (1987), J. Nutr. Sci. Vitaminol., 33, 113-127.
[Makarchikov 1992] Makarchikov, A.F.; Chernikevich, I.P. Purification and characterization of thiamine triphosphatase from bovine brain (1992), Biochim. Biophys. Acta, 1117, 326-332.
[Bettendorff 1996] Bettendorff, L.; Mastrogiacomo, F.; Kish, S.J.; Grisar, T. Thiamine, thiamine phosphates, and their metabolizing enzymes in human brain (1996), J. Neurochem., 66, 250-258.
[Bettendorff 1991a] Bettendorff, L.; Longree, I.; Wins, P.; Schoffeniels, E. Solubilization and thiamine triphosphatase from the electric organ of Electrophorus electricus (1991), Biochim. Biophys. Acta, 1073, 69-76.
[Makarchikov 1998] Makarchikov, A.F.; Chernikevich, I.P. Thiamine triphosphatase activity in bovine kidney (1998), Biochem. Mol. Biol. Int., 46, 115-123.
[Bettendorff 1991b] Bettendorff, L. Application of high-performance liquid chromatography to the study of thiamine metabolism and in particular thiamine triphosphatase (1991), J. Chromatogr., 566, 397-408.
[Makarchikov 2003] Makarchikov, A.F.; Lakaye, B.; Gulyai, I.E.; Czerniecki, J.; Coumans, B.; Wins, P.; Grisar, T.; Bettendorff, L. Thiamine triphosphate and thiamine triphosphatase activities: from bacteria to mammals (2003), Cell. Mol. Life Sci., 60, 1477-1488.
[Lakaye 2004a] Lakaye, B.; Makarchikov, A.F.; Wins, P.; Margineanu, I.; Roland, S.; Lins, L.; Aichour, R.; Lebeau, L.; El Moualij, B.; Zorzi, W.; Coumans, B.; Grisar, T.; Bettendorff, L. Human recombinant thiamine triphosphatase: purification, secondary structure and catalytic properties (2004), Int. J. Biochem. Cell Biol., 36, 1348-1364.
[Lakaye 2002] Lakaye, B.; Makarchikov, A.F.; Antunes, A.F.; Zorzi, W.; Coumans, B.; De Pauw, E.; Wins, P.; Grisar, T.; Bettendorff, L. Molecular characterization of a specific thiamine triphosphatase widely expressed in mammalian tissues (2002), J. Biol. Chem., 277, 13771-13777.
[Czerniecki 2004] Czerniecki, J.; Chanas, G.; Verlaet, M.; Bettendorff, L.; Makarchikov, A.F.; Leprince, P.; Wins, P.; Grisar, T.; Lakaye, B. Neuronal localization of the 25-kDa specific thiamine triphosphatase in rodent brain (2004), Neuroscience, 125, 833-840.
[Szyniarowski Piot 2005] Szyniarowski Piot, S.P.; Lakaye Bernar, L.B.; Czerniecki Ja, C.J.; Makarchikov Alexander , M.A.; Wins Pierr, W.P.; Margineanu Ilc, M.I.; Coumans Bernar, C.B.; Grisar Thierr, G.T.; Bettendorff Lucie, B.L. Pig tissues express a catalytically inefficient 25-kDa thiamine triphosphatase: insight in the catalytic mechanisms of this enzyme (2005), Biochim. Biophys. Acta, 1725, 93-102.
[Lakaye 2004b] Lakaye, B.; Verlaet, M.; Dubail, J.; Czerniecki, J.; Bontems, S.; Makarchikov, A.F.; Wins, P.; Piette, J.; Grisar, T.; Bettendorff, L. Expression of 25 kDa thiamine triphosphatase in rodent tissues using quantitative PCR and characterization of its mRNA (2004), Int. J. Biochem. Cell Biol., 36, 2032-2041.
[Song 2008] Song, J.; Bettendorff, L.; Tonelli, M.; Markley, J.L. Structural basis for the catalytic mechanism of mammalian 25-kDa thiamine triphosphatase (2008), J. Biol. Chem., 283, 10939-10948.
[Kovacevic 2008] Kovacevic, Z.; Fu, D.; Richardson, D.R. The iron-regulated metastasis suppressor, Ndrg-1: identification of novel molecular targets (2008), Biochim. Biophys. Acta, 1783, 1981-1992.
[Delvaux 2013] Delvaux, D.; Kerff, F.; Murty, M.R.; Lakaye, B.; Czerniecki, J.; Kohn, G.; Wins, P.; Herman, R.; Gabelica, V.; Heuze, F.; Tordoir, X.; Maree, R.; Matagne, A.; Charlier, P.; De Pauw, E.; Bettendorff, L. Structural determinants of specificity and catalytic mechanism in mammalian 25-kDa thiamine triphosphatase (2013), Biochim. Biophys. Acta, 1830, 4513-4523.
[Martinez 2015] Martinez, J.; Truffault, V.; Hothorn, X. Structural determinants for substrate binding and catalysis in triphosphate tunnel metalloenzymes (2015), J. Biol. Chem., 290, 23348-23360 .
[Kolas 2015] Kolas, I.; Makarchikov, A. Properties of chicken liver membrane-associated thiamine triphosphatase (2015), Ukr. Biochem. J., 87, 37-46 .